chlorophyll a degradation I (MetaCyc pathway)

7 reactions in ModelSEED biochemistry, ordered through shared intermediates.

1. H2O + Chlorophyll a <=> 2 H+ + Phytol + Chlorophyllide
  chlorophyll chlorophyllidohydrolase, rxn03895; EC 3.1.1.14
2. 2 H+ + Chlorophyllide <=> Mg + Pheophorbide a
  chlorophyllide magnesium-lyase (pheophorbide-forming), rxn15901; EC 4.99.1.10
3. H2O + Pheophorbide a => CO2 + Methanol + Pyropheophorbide a
  pheophorbide-a hydrolase (decarboxylating), rxn13971; EC 3.1.1.82
4. NADPH + Red chlorophyll catabolite => NADP + Primary fluorescent chlorophyll catabolite
  primary fluorescent chlorophyll catabolite:NADP+ oxidoreductase, rxn15900; EC 1.3.1.80
5. Primary fluorescent chlorophyll catabolite + 2 Oxidized-ferredoxins <=> H+ + Red chlorophyll catabolite + 2 Reduced-ferredoxins
  unnamed reaction, rxn41327; EC 1.3.7.12
6. H2O + epoxypheophorbide a <=> Red chlorophyll catabolite
  unnamed reaction, rxn41199
7. O2 + 3 H+ + Pheophorbide a + 2 Reduced-ferredoxins <=> H2O + 2 Oxidized-ferredoxins + epoxypheophorbide a
  unnamed reaction, rxn43954

Classes: Chlorophyll a Degradation; Tetrapyrrole Degradation; Cofactor, Prosthetic Group, Electron Carrier Degradation; Degradation/Utilization/Assimilation